Oxyclozanide
Homo sapiens, Comparative Toxicogenomics Database, MeSH D010097

Effects on cell and tissue processes:
- Oxyclozanide results in decreased viral DNA genome replication, in A549 Cells (PMID 30626902)
- Niclosamide promotes the reaction [Oxyclozanide promotes the reaction [Rafoxanide results in decreased viral life cycle]], in A549 Cells (PMID 30626902)
- Niclosamide promotes the reaction [Oxyclozanide results in decreased viral life cycle], in A549 Cells (PMID 30626902)
- Niclosamide promotes the reaction [Rafoxanide promotes the reaction [Oxyclozanide results in decreased viral life cycle]], in A549 Cells (PMID 30626902)
- Oxyclozanide promotes the reaction [Niclosamide promotes the reaction [Rafoxanide results in decreased viral life cycle]], in A549 Cells (PMID 30626902)
- Oxyclozanide promotes the reaction [Niclosamide results in decreased viral life cycle], in A549 Cells (PMID 30626902)
- Oxyclozanide promotes the reaction [Rafoxanide promotes the reaction [Niclosamide results in decreased viral life cycle]], in A549 Cells (PMID 30626902)
- Oxyclozanide promotes the reaction [Rafoxanide results in decreased viral life cycle], in A549 Cells (PMID 30626902)
- Oxyclozanide results in decreased viral life cycle, in A549 Cells (PMID 30626902)
- Rafoxanide promotes the reaction [Niclosamide promotes the reaction [Oxyclozanide results in decreased viral life cycle]], in A549 Cells (PMID 30626902)
- Rafoxanide promotes the reaction [Oxyclozanide promotes the reaction [Niclosamide results in decreased viral life cycle]], in A549 Cells (PMID 30626902)
- Rafoxanide promotes the reaction [Oxyclozanide results in decreased viral life cycle], in A549 Cells (PMID 30626902)
